Comprehensive analysis of a microRNA expression profile in pediatric medulloblastoma.
Comprehensive analysis of a microRNA expression profile in pediatric medulloblastoma. Junqiang Dai, et al. Mol Med Rep. 2017 Jun;15(6):4109-4115. PMC5436210, F2

Representative network images of (A) ‘Organismal Injury and Abnormalities, Reproductive System Disease, Cancer’ with an IPA score of 41, focusing on 17 molecules, and (B) ‘Cancer, Organismal Injury and Abnormalities, Cell Death and Survival’ with an IPA score of 23, focusing on 11 molecules. IPA, Ingenuity Pathway Analysis.

Text mining of the figure suggests these Homo sapiens genes: MIR4288, ATG2B, PURA, AQP4, MAFB, SMAD2, SMAD3, TP53, MTDH, WEE1, CASP2, GADD45G, CARD11, SOS1, SSB, HBEGF, PPARGC1A, ACACA, RUNX1, FASN, RPS6, SCD, SIRT1, ITK, NR0B2, IDH2, KMT2C
